2-dehydro-3-deoxy-D-gluconate degradation in Escherichia coli O6:H1 (strain CFT073 / ATCC 700928 / UPEC)

Class: Carbohydrate acid metabolism

Sub-pathway: D-glyceraldehyde 3-phosphate and pyruvate from 2-dehydro-3-deoxy-D-gluconate
Step 2 of 2: KHG/KDPG aldolase, gene eda (c2263), UniProt P0A956, EC 4.1.3.42, 4.1.2.14
  2-dehydro-3-deoxy-6-phospho-D-gluconate = D-glyceraldehyde 3-phosphate + pyruvate [RHEA:17089]
  (4S)-4-hydroxy-2-oxoglutarate = glyoxylate + pyruvate [RHEA:35639]
  Location: Cytoplasm
  Evidence for the pathway: by similarity
